MNXR202077: reaction in the MetaNetX namespace

Reaction: O-isobutanoyl-(R)-carnitine [side 1] = O-isobutanoyl-(R)-carnitine [side 2]
Mass and charge balanced. Transport between compartments.
Compounds:
- O-isobutanoyl-(R)-carnitine (MNXM1106130; chebi:84838), C11H21NO4, charge 0, SMILES CC(C)C(=O)O[C@H](CC(=O)[O-])C[N+](C)(C)C

The same reaction in each source database:
- Rhea 74315: O-isobutanoyl-(R)-carnitine(in) = O-isobutanoyl-(R)-carnitine(out)
